Glycine biosynthesis in Shewanella baltica (strain OS155 / ATCC BAA-1091)

Class: Amino-acid biosynthesis

Sub-pathway: glycine from L-serine
Step 1 of 1: Serine hydroxymethyltransferase, gene glyA (Sbal_3162), UniProt A3D7D0, EC 2.1.2.1
  (6R)-5,10-methylene-5,6,7,8-tetrahydrofolate + glycine + H2O = (6S)-5,6,7,8-tetrahydrofolate + L-serine [RHEA:15481]
  Cofactors: pyridoxal 5'-phosphate
  Location: Cytoplasm
  Function: Catalyzes the reversible interconversion of serine and glycine with tetrahydrofolate (THF) serving as the one-carbon carrier. This reaction serves as the major source of one-carbon groups required for the biosynthesis of purines, thymidylate, methionine, and other important biomolecules. Also exhibits THF-independent aldolase activity toward beta-hydroxyamino acids, producing glycine and aldehydes, via a retro-aldol mechanism.
  Evidence for the pathway: by sequence model
